A drug

Properties
* Formula: C28H32O15
* Exact mass: 608.1741
* Mol weight: 608.54

Efficacy
* Vascular protectant

This drug is Diosmin (INN).
KEGG drug D07858
Also called: Daflon (TN)

Classification
* Anatomical Therapeutic Chemical (ATC) classification > C CARDIOVASCULAR SYSTEM > C05 VASOPROTECTIVES > C05C CAPILLARY STABILIZING AGENTS > C05CA Bioflavonoids > C05CA03 Diosmin

Comment
* Bioflavonoid
* Drug acting on the complex of varicose symptoms
* Same as: C10039
* ATC code: C05CA03

Cross-references
* CAS: 520-27-4
* PubChem: 96024554
* ChEBI: 4631
* LigandBox: D07858
* J-GLOBAL: J6.600A
